a (2E)-13-methyltetradec-2-enoyl-[acp] (cpd48420) in ModelSEED biochemistry

formula C29H52N3O9PR2S, charge 0; SMILES *[NH2+][C@@H](COP(=O)([O-])OCC(C)(C)[C@@H](O)C(=O)NCCC(=O)NCCSC(=O)/C=C/CCCCCCCCCC(C)C)C(*)=O

MetaCyc 13-Methyltetradec-2-enoyl-ACPs

Formed in:
- NAD + a 13-methyltetradecanoyl-[acp] <=> NADH + H+ + a (2E)-13-methyltetradec-2-enoyl-[acp] (rxn57455)
- NADP + a 13-methyltetradecanoyl-[acp] <=> NADPH + H+ + a (2E)-13-methyltetradec-2-enoyl-[acp] (rxn57738)
- a (3R)-3-hydroxy-13-methyltetradecanoyl-[acp] <=> H2O + a (2E)-13-methyltetradec-2-enoyl-[acp] (rxn58071)